Iso-Cit (cpd27314) in ModelSEED biochemistry

Synonyms: a phosphorylated isocitrate dehydrogenase

MetaCyc Iso-Cit

Formed in:
- ATP + isocitrate-dehydrogenase <=> ADP + Iso-Cit (rxn20545, EC 2.7.11.5)
Consumed in:
- H2O + Iso-Cit <=> Phosphate + isocitrate-dehydrogenase (rxn19463, EC 3.1.3.-)